(13S,14R)-13-O-acetyl-1-hydroxy-N-methylcanadine (cpd31940) in ModelSEED biochemistry

formula C23H26NO7, charge 1, mass 428.461; SMILES COc1ccc2c(c1OC)C[N+]1(C)CCc3cc4c(c(O)c3[C@@H]1[C@H]2OC(C)=O)OCO4; InChIKey UNFCTLFLKCGAOK-LOMQJKJHSA-O

Synonyms: (13S,13aR)-13-acetoxy-14-hydroxy-9,10-dimethoxy-7-methyl-5,8,13,13a-tetrahydro-6H-[1,3]dioxolo[4,5-g]isoquinolino[3,2-a]isoquinolin-7-ium

MetaCyc CPD-14829; ChEBI 141640

Formed in:
- Acetyl-CoA + (13S,14R)-1,13-dihydroxy-N-methylcanadine <=> CoA + (13S,14R)-13-O-acetyl-1-hydroxy-N-methylcanadine (rxn43677, EC 2.3.1.df)
Consumed in:
- O2 + Reduced flavin + (13S,14R)-13-O-acetyl-1-hydroxy-N-methylcanadine <=> H2O + H+ + Flavin + (13S,14R)-13-O-acetyl-1,8-dihydroxy-N-methylcanadine (rxn46133, EC 1.14.14.fl)
- O2 + (13S,14R)-13-O-acetyl-1-hydroxy-N-methylcanadine + reduced [NADPH--hemoprotein reductase] <=> H2O + H+ + (13S,14R)-13-O-acetyl-1,8-dihydroxy-N-methylcanadine + oxidized [NADPH--hemoprotein reductase] (rxn54282)